Curated chemical-gene interactions, Comparative Toxicogenomics Database (part 17 of 19)
Organism: Rattus norvegicus

- Cholecalciferol inhibits the reaction [[the compound Chloride results in increased abundance of the compound] which results in increased membrane lipid catabolic process], in Kidney (PMID 37244046)
- Sildenafil Citrate inhibits the reaction [the compound results in increased membrane lipid catabolic process], in Saliva (PMID 12927907)
- Theophylline inhibits the reaction [the compound results in increased membrane lipid catabolic process], in Saliva (PMID 12927907)
- Vitamin E inhibits the reaction [[the compound Chloride results in increased abundance of the compound] which results in increased membrane lipid catabolic process], in Testis (PMID 33604374)
- Berberine inhibits the reaction [[the compound co-treated with Aluminum co-treated with Fluorides] results in decreased memory] (PMID 29170048)
- brusatol inhibits the reaction [zingerone inhibits the reaction [[the compound Chloride results in increased abundance of the compound] which results in decreased memory]], in Brain, Hippocampus, Dentate Gyrus (PMID 38595292)
- [the compound Chloride results in increased abundance of the compound] which affects memory (PMID 35489423)
- [the compound Chloride results in increased abundance of the compound] which results in decreased memory, in Brain, Hippocampus, Dentate Gyrus (PMID 38595292)
- [the compound co-treated with Aluminum co-treated with Fluorides] results in decreased memory (PMID 29170048)
- [Zinc co-treated with Copper co-treated with Manganese co-treated with Potassium Dichromate co-treated with Nickel co-treated with the compound co-treated with Lead co-treated with Mercury] affects memory (PMID 30090589)
- zingerone inhibits the reaction [[the compound Chloride results in increased abundance of the compound] which results in decreased memory], in Brain, Hippocampus, Dentate Gyrus (PMID 38595292)
- [the compound Chloride results in increased abundance of the compound] which results in increased micronucleus organization, in Erythrocytes (PMID 31639282)
- Fatty Acids, Omega-3 inhibits the reaction [[[nickel chloride results in increased abundance of Nickel] co-treated with [the compound Chloride results in increased abundance of the compound]] affects micronucleus organization], in Erythrocytes (PMID 31639282)
- [[nickel chloride results in increased abundance of Nickel] co-treated with [the compound Chloride results in increased abundance of the compound]] affects micronucleus organization, in Erythrocytes (PMID 31639282)
- Acetylcysteine inhibits the reaction [[the compound Chloride results in increased abundance of the compound] which results in increased mitochondrial depolarization], in PC12 Cells, Mitochondria (PMID 34767868)
- [[the compound Chloride results in increased abundance of the compound] which affects regulation of mitochondrial membrane potential] which results in increased mitochondrial depolarization, in Fetus, Cerebral Cortex, Neurons, Cells, Cultured, Mitochondria (PMID 36527706)
- [the compound Chloride results in increased abundance of the compound] which results in increased mitochondrial depolarization, in PC12 Cells, Mitochondria (PMID 34767868)
- gamma-glutamylcysteine inhibits the reaction [[the compound Chloride results in increased abundance of the compound] which results in increased mitochondrial depolarization], in PC12 Cells, Mitochondria (PMID 34767868)
- puerarin inhibits the reaction [[[the compound Chloride results in increased abundance of the compound] which affects regulation of mitochondrial membrane potential] which results in increased mitochondrial depolarization], in Fetus, Cerebral Cortex, Neurons, Cells, Cultured, Mitochondria (PMID 36527706)
- SRT1720 inhibits the reaction [[[the compound Chloride results in increased abundance of the compound] which affects regulation of mitochondrial membrane potential] which results in increased mitochondrial depolarization], in Fetus, Cerebral Cortex, Neurons, Cells, Cultured, Mitochondria (PMID 36527706)
- the compound results in increased mitochondrial DNA replication, in Kidney, Mitochondria (PMID 25388156)
- the compound results in increased mitochondrial DNA replication, in Kidney Tubules, Proximal, Cell Line, Transformed, Mitochondria (PMID 25388156)
- 1,2-bis(2-aminophenoxy)ethane N,N,N',N'-tetraacetic acid acetoxymethyl ester inhibits the reaction [[the compound Chloride results in increased abundance of the compound] which affects mitochondrion localization], in Cerebral Cortex, Neurons, Cells, Cultured, Mitochondria (PMID 33617915)
- [the compound Chloride results in increased abundance of the compound] which affects mitochondrion localization, in Cerebral Cortex, Neurons, Cells, Cultured, Mitochondria (PMID 33617915)
- 1,2-bis(2-aminophenoxy)ethane N,N,N',N'-tetraacetic acid acetoxymethyl ester inhibits the reaction [[the compound Chloride results in increased abundance of the compound] which results in decreased mitochondrion organization], in Cerebral Cortex, Neurons, Cells, Cultured, Mitochondria (PMID 33617915)
- [the compound Chloride results in increased abundance of the compound] which results in decreased mitochondrion organization, in Cerebral Cortex, Neurons, Cells, Cultured, Mitochondria (PMID 33617915)
- [the compound Chloride results in increased abundance of the compound] which results in decreased mitochondrion organization, in Testis, Mitochondria (PMID 38841432)
- the compound promotes the reaction [Palmitic Acid results in decreased mitochondrion organization], in Liver, Cell Line, Transformed, Mitochondria (PMID 39142430)
- the compound results in decreased mitochondrion organization, in Kidney, Mitochondria (PMID 38255838, 39025289)
- the compound results in decreased mitochondrion organization, in Liver, Mitochondria (PMID 34673407)
- the compound results in decreased mitochondrion organization, in Kidney Tubules, Proximal, Cells, Cultured, Mitochondria (PMID 38255838)
- the compound results in decreased mitochondrion organization, in Liver, Cell Line, Transformed, Mitochondria (PMID 39142430)
- Curcumin inhibits the reaction [[the compound Chloride results in increased abundance of the compound] which results in decreased mitochondrion organization], in Testis, Mitochondria (PMID 38841432)
- Ru 360 inhibits the reaction [[the compound Chloride results in increased abundance of the compound] which results in decreased mitochondrion organization], in Cerebral Cortex, Neurons, Cells, Cultured, Mitochondria (PMID 33617915)
- Berberine inhibits the reaction [[the compound co-treated with Aluminum co-treated with Fluorides] results in increased monoamine oxidase activity], in Serum (PMID 29170048)
- Berberine inhibits the reaction [[the compound co-treated with Aluminum co-treated with Fluorides] results in increased monoamine oxidase activity], in Brain (PMID 29170048)
- [the compound co-treated with Aluminum co-treated with Fluorides] results in increased monoamine oxidase activity, in Serum (PMID 29170048)
- [the compound co-treated with Aluminum co-treated with Fluorides] results in increased monoamine oxidase activity, in Brain (PMID 29170048)
- [Zinc co-treated with Copper co-treated with Manganese co-treated with Potassium Dichromate co-treated with Nickel co-treated with the compound co-treated with Lead co-treated with Mercury] affects monoatomic ion homeostasis, in Serum (PMID 30090589)
- [[Zinc co-treated with Copper co-treated with Manganese co-treated with Potassium Dichromate co-treated with Nickel co-treated with the compound co-treated with Lead co-treated with Mercury] affects monoatomic ion homeostasis] which affects the abundance of Chlorides, in Serum (PMID 30090589)
- [[Zinc co-treated with Copper co-treated with Manganese co-treated with Potassium Dichromate co-treated with Nickel co-treated with the compound co-treated with Lead co-treated with Mercury] affects monoatomic ion homeostasis] which affects the abundance of Sodium, in Serum (PMID 30090589)
- [[Zinc co-treated with Copper co-treated with Manganese co-treated with Potassium Dichromate co-treated with Nickel co-treated with the compound co-treated with Lead co-treated with Mercury] affects monoatomic ion homeostasis] which results in decreased abundance of Calcium, in Serum (PMID 30090589)
- [[Zinc co-treated with Copper co-treated with Manganese co-treated with Potassium Dichromate co-treated with Nickel co-treated with the compound co-treated with Lead co-treated with Mercury] affects monoatomic ion homeostasis] which results in decreased abundance of Iron, in Serum (PMID 30090589)
- [[Zinc co-treated with Copper co-treated with Manganese co-treated with Potassium Dichromate co-treated with Nickel co-treated with the compound co-treated with Lead co-treated with Mercury] affects monoatomic ion homeostasis] which results in increased abundance of Phosphorus, in Serum (PMID 30090589)
- the compound results in decreased monoatomic ion transport, in Central Nervous System, Neurons, Cells, Cultured (PMID 8884763)
- the compound results in decreased NADH dehydrogenase (ubiquinone) activity, in Kidney, Mitochondria (PMID 37342552)
- pinostrobin inhibits the reaction [the compound results in decreased NADH dehydrogenase (ubiquinone) activity], in Kidney, Mitochondria (PMID 37342552)
- agomelatine inhibits the reaction [[the compound Chloride results in increased abundance of the compound] which results in increased NAD(P)H oxidase H2O2-forming activity], in Lung (PMID 37819390)
- [the compound Chloride results in increased abundance of the compound] which results in increased NAD(P)H oxidase H2O2-forming activity, in Lung (PMID 37819390)
- [the compound Chloride results in increased abundance of the compound] which results in increased necrotic cell death, in Basal Nucleus of Meynert, Neurons (PMID 36868496)
- the compound results in increased necrotic cell death, in Seminiferous Tubules (PMID 33372294)
- the compound results in increased necrotic cell death, in Hepatocytes (PMID 37886005)
- Caffeine inhibits the reaction [the compound results in increased necrotic cell death], in Seminiferous Tubules (PMID 33372294)
- Gallic Acid inhibits the reaction [the compound results in increased necrotic cell death], in Hepatocytes (PMID 37886005)
- [Selenium co-treated with retinol acetate co-treated with Ascorbic Acid co-treated with alpha-Tocopherol] inhibits the reaction [the compound results in increased necrotic cell death], in Seminiferous Tubules (PMID 33372294)
- Triiodothyronine inhibits the reaction [[the compound Chloride results in increased abundance of the compound] which results in increased necrotic cell death], in Basal Nucleus of Meynert, Neurons (PMID 36868496)
- [the compound Chloride results in increased abundance of the compound] which results in increased negative regulation of bone mineralization, in Bone and Bones, Osteoclasts (PMID 35772369)
- [the compound Chloride results in increased abundance of the compound] which results in increased negative regulation of catalase activity, in Kidney (PMID 37244046)
- Calcium Carbonate inhibits the reaction [[the compound Chloride results in increased abundance of the compound] which results in increased negative regulation of catalase activity], in Kidney (PMID 37244046)
- Cholecalciferol inhibits the reaction [[the compound Chloride results in increased abundance of the compound] which results in increased negative regulation of catalase activity], in Kidney (PMID 37244046)
- [the compound Chloride results in increased abundance of the compound] which results in increased negative regulation of cell size, in Adipose Tissue, White, Adipocytes (PMID 38712533)
- [the compound Chloride results in increased abundance of the compound] which results in increased negative regulation of cell size, in Hepatocytes (PMID 38712533)
- the compound results in increased negative regulation of gap junction assembly, in Hepatocytes, Cell Line (PMID 26165643)
- Thioctic Acid inhibits the reaction [the compound results in increased negative regulation of gap junction assembly], in Hepatocytes, Cell Line (PMID 26165643)
- brusatol inhibits the reaction [zingerone inhibits the reaction [[the compound Chloride results in increased abundance of the compound] which results in increased negative regulation of glutathione biosynthetic process]], in Brain, Hippocampus (PMID 38595292)
- [the compound Chloride results in increased abundance of the compound] which results in increased negative regulation of glutathione biosynthetic process, in Brain, Hippocampus (PMID 38595292)
- zingerone inhibits the reaction [[the compound Chloride results in increased abundance of the compound] which results in increased negative regulation of glutathione biosynthetic process], in Brain, Hippocampus (PMID 38595292)
- [the compound Chloride results in increased abundance of the compound] which results in increased negative regulation of glutathione peroxidase activity, in Kidney (PMID 37244046)
- Calcium Carbonate inhibits the reaction [[the compound Chloride results in increased abundance of the compound] which results in increased negative regulation of glutathione peroxidase activity], in Kidney (PMID 37244046)
- Cholecalciferol inhibits the reaction [[the compound Chloride results in increased abundance of the compound] which results in increased negative regulation of glutathione peroxidase activity], in Kidney (PMID 37244046)
- [the compound Chloride results in increased abundance of the compound] which results in increased negative regulation of potassium:proton exchanging ATPase activity, in Testis, Epididymis (PMID 33604374)
- Vitamin E inhibits the reaction [[the compound Chloride results in increased abundance of the compound] which results in increased negative regulation of potassium:proton exchanging ATPase activity], in Testis, Epididymis (PMID 33604374)
- brusatol inhibits the reaction [zingerone inhibits the reaction [[the compound Chloride results in increased abundance of the compound] which results in increased negative regulation of superoxide dismutase activity]], in Brain, Hippocampus (PMID 38595292)
- [the compound Chloride results in increased abundance of the compound] which results in increased negative regulation of superoxide dismutase activity, in Brain, Hippocampus (PMID 38595292)
- zingerone inhibits the reaction [[the compound Chloride results in increased abundance of the compound] which results in increased negative regulation of superoxide dismutase activity], in Brain, Hippocampus (PMID 38595292)
- the compound results in increased negative regulation of voltage-gated calcium channel activity, in Dorsal Raphe Nucleus (PMID 27114535)
- the compound results in increased neuron death, in Cerebral Cortex, Neurons, Cells, Cultured (PMID 25461191)
- [the compound Chloride results in increased abundance of the compound] which affects nitric oxide metabolic process, in Liver (PMID 31639282)
- [the compound Chloride results in increased abundance of the compound] which affects nitric oxide metabolic process, in Kidney (PMID 31639282)
- [the compound Chloride results in increased abundance of the compound] which affects nitric oxide metabolic process, in Plasma (PMID 26089033)
- [[the compound Chloride results in increased abundance of the compound] which affects nitric oxide metabolic process] which results in increased abundance of Nitric Oxide, in Liver (PMID 31639282)
- [[the compound Chloride results in increased abundance of the compound] which affects nitric oxide metabolic process] which results in increased abundance of Nitric Oxide, in Kidney (PMID 31639282)
- [[the compound Chloride results in increased abundance of the compound] which affects nitric oxide metabolic process] which results in increased abundance of Nitric Oxide, in Plasma (PMID 26089033)
- Fatty Acids, Omega-3 inhibits the reaction [[[[nickel chloride results in increased abundance of Nickel] co-treated with [the compound Chloride results in increased abundance of the compound]] affects nitric oxide metabolic process] which results in increased abundance of Nitric Oxide], in Liver (PMID 31639282)
- Fatty Acids, Omega-3 inhibits the reaction [[[[nickel chloride results in increased abundance of Nickel] co-treated with [the compound Chloride results in increased abundance of the compound]] affects nitric oxide metabolic process] which results in increased abundance of Nitric Oxide], in Kidney (PMID 31639282)
- Grape Seed Proanthocyanidins inhibits the reaction [[[the compound Chloride results in increased abundance of the compound] which affects nitric oxide metabolic process] which results in increased abundance of Nitric Oxide], in Plasma (PMID 26089033)
- [Lead co-treated with the compound co-treated with Mercury co-treated with Arsenic] affects nitric oxide metabolic process, in Liver (PMID 37676925)
- [[Lead co-treated with the compound co-treated with Mercury co-treated with Arsenic] affects nitric oxide metabolic process] which results in increased abundance of Nitric Oxide, in Liver (PMID 37676925)
- [[nickel chloride results in increased abundance of Nickel] co-treated with [the compound Chloride results in increased abundance of the compound]] affects nitric oxide metabolic process, in Liver (PMID 31639282)
- [[nickel chloride results in increased abundance of Nickel] co-treated with [the compound Chloride results in increased abundance of the compound]] affects nitric oxide metabolic process, in Kidney (PMID 31639282)
- [[[nickel chloride results in increased abundance of Nickel] co-treated with [the compound Chloride results in increased abundance of the compound]] affects nitric oxide metabolic process] which results in increased abundance of Nitric Oxide, in Liver (PMID 31639282)
- [[[nickel chloride results in increased abundance of Nickel] co-treated with [the compound Chloride results in increased abundance of the compound]] affects nitric oxide metabolic process] which results in increased abundance of Nitric Oxide, in Kidney (PMID 31639282)
- [Selenium co-treated with Zinc] inhibits the reaction [[[Lead co-treated with the compound co-treated with Mercury co-treated with Arsenic] affects nitric oxide metabolic process] which results in increased abundance of Nitric Oxide], in Liver (PMID 37676925)
- Selenium inhibits the reaction [[[Lead co-treated with the compound co-treated with Mercury co-treated with Arsenic] affects nitric oxide metabolic process] which results in increased abundance of Nitric Oxide], in Liver (PMID 37676925)
- Zinc inhibits the reaction [[[Lead co-treated with the compound co-treated with Mercury co-treated with Arsenic] affects nitric oxide metabolic process] which results in increased abundance of Nitric Oxide], in Liver (PMID 37676925)
- the compound results in decreased nucleus organization, in Hepatocytes, Cell Line (PMID 26165643)
- Thioctic Acid inhibits the reaction [the compound results in decreased nucleus organization], in Hepatocytes, Cell Line (PMID 26165643)
- the compound results in increased osteoclast differentiation, in Tibia (PMID 23954550)
- [the compound Chloride results in increased abundance of the compound] which results in increased ovarian follicle atresia, in Ovary (PMID 33280922)
- [the compound Chloride results in increased abundance of the compound] which affects ovulation cycle process, in Vagina (PMID 33280922)
- [the compound affects tricarboxylic acid cycle] which results in decreased oxoglutarate dehydrogenase (succinyl-transferring) activity, in Kidney (PMID 37342552)
- the compound results in decreased oxoglutarate dehydrogenase (succinyl-transferring) activity, in Kidney (PMID 37342552)
- pinostrobin inhibits the reaction [[the compound affects tricarboxylic acid cycle] which results in decreased oxoglutarate dehydrogenase (succinyl-transferring) activity], in Kidney (PMID 37342552)
- pinostrobin inhibits the reaction [the compound results in decreased oxoglutarate dehydrogenase (succinyl-transferring) activity], in Kidney (PMID 37342552)
- the compound results in increased phospholipase A2 activity, in Testis (PMID 25808797)
- the compound results in increased phospholipid biosynthetic process, in Heart (PMID 23543441)
- myricetin inhibits the reaction [[Streptozocin co-treated with the compound] results in increased phospholipid biosynthetic process], in Urine (PMID 25240712)
- myricetin inhibits the reaction [[Streptozocin co-treated with the compound] results in increased phospholipid biosynthetic process], in Kidney (PMID 25240712)
- myricetin inhibits the reaction [[Streptozocin co-treated with the compound] results in increased phospholipid biosynthetic process], in Plasma (PMID 25240712)
- myricetin inhibits the reaction [[Streptozocin co-treated with the compound] results in increased phospholipid biosynthetic process], in Liver (PMID 25240712)
- Quercetin inhibits the reaction [the compound results in increased phospholipid biosynthetic process], in Heart (PMID 23543441)
- [Streptozocin co-treated with the compound] results in increased phospholipid biosynthetic process, in Kidney (PMID 25240712)
- [Streptozocin co-treated with the compound] results in increased phospholipid biosynthetic process, in Plasma (PMID 25240712)
- [Streptozocin co-treated with the compound] results in increased phospholipid biosynthetic process, in Liver (PMID 25240712)
- [the compound Chloride results in increased abundance of the compound] which affects placenta blood vessel development, in Placenta, Capillaries (PMID 35384129)
- [Sodium Selenite results in increased abundance of Selenium] inhibits the reaction [[the compound Chloride results in increased abundance of the compound] which affects placenta blood vessel development], in Placenta, Capillaries (PMID 35384129)
- [Arsenic co-treated with the compound co-treated with Lead] results in increased positive regulation of apoptotic process, in Cerebellum, Astrocytes (PMID 20829427)
- [Arsenic co-treated with the compound co-treated with Lead] results in increased positive regulation of apoptotic process, in Cerebral Cortex, Astrocytes (PMID 20829427)
- [the compound Chloride results in increased abundance of the compound] which results in increased positive regulation of apoptotic process, in Kidney (PMID 37244046)
- Cholecalciferol inhibits the reaction [[the compound Chloride results in increased abundance of the compound] which results in increased positive regulation of apoptotic process], in Kidney (PMID 37244046)
- [the compound Chloride results in increased abundance of the compound] which results in increased positive regulation of bone resorption, in Bone and Bones, Osteoclasts (PMID 35772369)
- 1,2-bis(2-aminophenoxy)ethane N,N,N',N'-tetraacetic acid acetoxymethyl ester inhibits the reaction [the compound results in increased positive regulation of cell death], in Hepatocytes, Cell Line (PMID 26165643)
- 1,2-bis(2-aminophenoxy)ethane N,N,N',N'-tetraacetic acid acetoxymethyl ester inhibits the reaction [Carbenoxolone promotes the reaction [the compound results in increased positive regulation of cell death]], in Hepatocytes, Cell Line (PMID 26165643)
- the compound results in increased positive regulation of cell death, in Leydig Cells, Cell Line (PMID 25981801)
- the compound results in increased positive regulation of cell death, in Hepatocytes, Cell Line (PMID 26165643)
- Carbenoxolone promotes the reaction [the compound results in increased positive regulation of cell death], in Hepatocytes, Cell Line (PMID 26165643)
- Egtazic Acid inhibits the reaction [the compound results in increased positive regulation of cell death], in Hepatocytes, Cell Line (PMID 26165643)
- Thioctic Acid inhibits the reaction [the compound results in increased positive regulation of cell death], in Hepatocytes, Cell Line (PMID 26165643)
- the compound results in increased positive regulation of cell killing, in Hepatocytes, Cell Line (PMID 26165643)
- the compound results in decreased positive regulation of cell-matrix adhesion, in Sertoli Cells, Cells, Cultured (PMID 28829631)
- Berberine inhibits the reaction [[the compound co-treated with Aluminum co-treated with Fluorides] results in increased positive regulation of cellular response to oxidative stress], in Serum (PMID 29170048)
- Berberine inhibits the reaction [[the compound co-treated with Aluminum co-treated with Fluorides] results in increased positive regulation of cellular response to oxidative stress], in Brain (PMID 29170048)
- [the compound co-treated with Aluminum co-treated with Fluorides] results in increased positive regulation of cellular response to oxidative stress, in Serum (PMID 29170048)
- [the compound co-treated with Aluminum co-treated with Fluorides] results in increased positive regulation of cellular response to oxidative stress, in Brain (PMID 29170048)
- 1,2-bis(2-aminophenoxy)ethane N,N,N',N'-tetraacetic acid acetoxymethyl ester inhibits the reaction [Carbenoxolone inhibits the reaction [the compound results in increased positive regulation of cytosolic calcium ion concentration]], in Hepatocytes, Cell Line (PMID 26165643)
- 1,2-bis(2-aminophenoxy)ethane N,N,N',N'-tetraacetic acid acetoxymethyl ester inhibits the reaction [Carbenoxolone promotes the reaction [the compound results in increased positive regulation of cytosolic calcium ion concentration]], in Hepatocytes, Cell Line (PMID 26165643)
- the compound results in increased positive regulation of cytosolic calcium ion concentration, in Hepatocytes, Cell Line (PMID 26165643)
- Carbenoxolone promotes the reaction [the compound results in increased positive regulation of cytosolic calcium ion concentration], in Hepatocytes, Cell Line (PMID 26165643)
- Thioctic Acid inhibits the reaction [the compound results in increased positive regulation of cytosolic calcium ion concentration], in Hepatocytes, Cell Line (PMID 26165643)
- [the compound Chloride results in increased abundance of the compound] which results in increased positive regulation of hydrogen peroxide biosynthetic process, in Kidney (PMID 37244046)
- Cholecalciferol inhibits the reaction [[the compound Chloride results in increased abundance of the compound] which results in increased positive regulation of hydrogen peroxide biosynthetic process], in Kidney (PMID 37244046)
- [Arsenic co-treated with the compound co-treated with Lead] results in increased positive regulation of inflammatory response, in Cerebral Cortex (PMID 25288670)
- the compound results in increased positive regulation of inflammatory response, in Brain (PMID 37403423)
- Mirtazapine inhibits the reaction [the compound results in increased positive regulation of inflammatory response], in Brain (PMID 37403423)
- [the compound Chloride results in increased abundance of the compound] which results in increased positive regulation of microglial cell migration, in Brain, Hippocampus, Dentate Gyrus (PMID 38595292)
- the compound results in decreased positive regulation of mitochondrial membrane potential, in Leydig Cells, Cell Line (PMID 25981801)
- DLD protein promotes the reaction [the compound results in decreased positive regulation of mitochondrial membrane potential], in Leydig Cells, Cell Line (PMID 25981801)
- [the compound Chloride results in increased abundance of the compound] which results in increased positive regulation of necrotic cell death, in Testis, Seminiferous Tubules, Spermatogonia (PMID 33604374)
- the compound results in increased positive regulation of necrotic cell death, in PC12 Cells (PMID 24824807)
- NecroX-5 inhibits the reaction [the compound results in increased positive regulation of necrotic cell death], in PC12 Cells (PMID 24824807)
- Vitamin E inhibits the reaction [[the compound Chloride results in increased abundance of the compound] which results in increased positive regulation of necrotic cell death], in Testis, Seminiferous Tubules, Spermatogonia (PMID 33604374)
- brusatol inhibits the reaction [zingerone inhibits the reaction [[the compound Chloride results in increased abundance of the compound] which results in increased positive regulation of neuroinflammatory response]], in Brain, Hippocampus (PMID 38595292)
- [the compound Chloride results in increased abundance of the compound] which results in increased positive regulation of neuroinflammatory response, in Brain, Hippocampus (PMID 38595292)
- zingerone inhibits the reaction [[the compound Chloride results in increased abundance of the compound] which results in increased positive regulation of neuroinflammatory response], in Brain, Hippocampus (PMID 38595292)
- the compound results in increased positive regulation of neuron apoptotic process, in PC12 Cells (PMID 24824807)
- the compound results in increased positive regulation of neuron death, in PC12 Cells (PMID 24824807)
- NecroX-5 inhibits the reaction [the compound results in increased positive regulation of neuron death], in PC12 Cells (PMID 24824807)
- [the compound Chloride results in increased abundance of the compound] which results in increased positive regulation of osteoclast development, in Bone and Bones, Osteoclasts (PMID 35772369)
- the compound results in decreased positive regulation of progesterone secretion, in Leydig Cells, Cell Line (PMID 25981801)

Compound: Cadmium (MeSH D002104)
